Reaction: L-lysine (MNXM1364268) + glycylglycine (MNXM727715) = Lys-Gly-Gly (MNXM168247) + H(+) (MNXM1) + H2O (WATER)
Mass and charge balanced.
Compounds:
- L-lysine (MNXM1364268; chebi:32551), C6H15N2O2, charge 1, SMILES [NH3+]CCCC[C@H]([NH3+])C(=O)[O-]
- glycylglycine (MNXM727715; chebi:356445), C4H8N2O3, charge 0, SMILES [NH3+]CC(=O)NCC(=O)[O-]
- Lys-Gly-Gly (MNXM168247; sabiorkM:28181), C10H20N4O4, charge 0, SMILES NCCCCC(N)C(O)=NCC(O)=NCC(=O)O
- H(+) (MNXM1; mnx:PROTON), H, charge 1, SMILES [H+]
- H2O (WATER; mnx:WATER), H2O, charge 0, SMILES [H]O[H]

The same reaction in each source database:
- SABIO-RK: H2O + Lys-Gly-Gly = Lysine + Gly-Gly

Names: aminopeptidase Y
EC numbers: 3.4.11.15 (aminopeptidase Y)
Source identifiers: SABIO-RK 12934
MetaNetX MNXR131610
